MNXR172996: reaction in the MetaNetX namespace

Reaction: Geranyl diglucoside (MNXM1100261) + UDP (MNXM1102128) = Geranyl glucoside (MNXM1100262) + UDP-alpha-D-glucose (MNXM1364019)
Not balanced or not checked.
Compounds:
- Geranyl diglucoside (MNXM1100261; sabiorkM:31323)
- UDP (MNXM1102128; chebi:58223), C9H11N2O12P2, charge -3, SMILES O=C1C=CN([C@@H]2O[C@H](COP(=O)([O-])OP(=O)([O-])[O-])[C@@H](O)[C@H]2O)C(=O)N1
- Geranyl glucoside (MNXM1100262; sabiorkM:31324)
- UDP-alpha-D-glucose (MNXM1364019; chebi:58885), C15H22N2O17P2, charge -2, SMILES O=C1C=CN([C@@H]2O[C@H](COP(=O)([O-])OP(=O)([O-])O[C@H]3O[C@H](CO)[C@@H](O)[C@H](O)[C@H]3O)[C@@H](O)[C@H]2O)C(=O)N1
EC numbers: 2.4.1

The same reaction in each source database:
- SABIO-RK 15225: UDPglucose + Geranyl glucoside = UDP + Geranyl diglucoside
